rhamnolipid biosynthesis

Organisms with evidence: Pseudomonas aeruginosa PA14, Pseudomonas aeruginosa PAO1
Source: MetaCyc
The source copy stores no step order; order and directions below are inferred from shared metabolites.

Reaction steps:
1. 2 (3R)-3-hydroxyacyl-[acyl-carrier protein] + H2O => a 3-(3-hydroxyalkanoyloxy)alkanoate + 2 soluble [acyl-carrier protein] + H+ (RXN-11762)
   enzyme: 3-(3-hydroxyalkanoyloxy)alkanoate synthase [Pseudomonas aeruginosa], encoded by rhlA (PA3479)
2. dTDP-β-L-rhamnose + a 3-(3-hydroxyalkanoyloxy)alkanoate => a mono-rhamnolipid + dTDP + H+ (RXN-11763)
   enzyme: RhlB rhamnosyltransferase [Pseudomonas aeruginosa], encoded by rhlB (Q51560)
3. a mono-rhamnolipid + dTDP-β-L-rhamnose => a di-rhamnolipid + dTDP + H+ (RXN-11764)
   enzyme: RhlC rhamnosyltransferase [Pseudomonas aeruginosa], encoded by rhlC (Q9I4K5)

Genes (3): rhlA, rhlB, rhlC

Identifier: PWY-6648
Pathway class: Glycolipid Biosynthesis
Expected taxonomic range: Bacteria
